gadd45bb (ZFIN:ZDB-GENE-050223-1)
Organism: Danio rerio
Type: Gene Ontology causal activity model

Annotated activities:
- gadd45bb acts causally upstream of or within somitogenesis [PMID 15623554]